Candidate Homo sapiens genes, from OCR of the figure and alias matching: CDC42, GRB2, PDK1, SOST, RAC1, PAK1

Caption: A model of muscle cell signaling in response to 1E3. Intact laminin structure is depicted. Inset: 1E3 LG4–5 region. 1E3 binds to the DGC via α-DG. Other components of the DGC are shown, along with associated signaling below. Left: Rac1/JNK/c-jun pathway previously characterized (, ), which shows stimulation by 1E3 at all concentrations. Right: PI3K/Akt/NF-κB signaling pathway (, ), which shows a biphasic response to 1E3. NF-κB has been closely associated with atrophy (, ) while Akt signaling is associated with resisting muscle atrophy (). The p21 small G-protein CDC42 has been shown to be important to myofiber diameter and increases upon atrophy () but was not included in the studies here.
Paper: Laminin-α1 LG4–5 domain binding to dystroglycan mediates muscle cell survival, growth, and the AP-1 and NF-κB transcription factors but also has adverse effects. Yan Wen Zhou, et al. Am J Physiol Cell Physiol. 2012 Mar 15;302(6):C902-C914. PMC3311240, F11
Pathway figure: Muscle cell signaling in response to 1E3
